Tamoxifen
KEGG compound C07108

[Properties]
  Formula: C26H29NO
  Exact mass: 371.2249
  Mol weight: 371.51

[Reactions]
  Tamoxifen + Oxygen + NADPH + H+ <=> Tamoxifen N-oxide + NADP+ + H2O (R08266, EC 1.14.13.8)
  Tamoxifen + NADPH + Oxygen + H+ <=> Hydroxytamoxifen + NADP+ + H2O (R08267, EC 1.14.14.1, 1.14.14.-)
  Tamoxifen <=> N-Desmethyltamoxifen (R08268, EC 1.14.14.-)
  Tamoxifen + NADPH + Oxygen + H+ <=> alpha-Hydroxytamoxifen + NADP+ + H2O (R08271, EC 1.14.14.-)

[Pathways]
  Drug metabolism - cytochrome P450 (map00982)

[Classification]
  Prodrugs [br08324.html]

[Comment]
  Same as: D08559

[Cross-references]
  CAS: 10540-29-1
  PubChem: 9319
  ChEBI: 41774
  PDB-CCD: CTX[PDBj]
  NIKKAJI: J10.452C
